Organism: Homo sapiens
Source: miRTarBase
Content: experimentally tested microRNA to target interactions; genes are those of the organism named

Repressed targets with strong evidence (3):
- PRDX1 (peroxiredoxin 1): Luciferase reporter assay, qRT-PCR, Western blot (site aCUAACGGUGAGAGGACUCA); PMID 23971998
- SPDEF (SAM pointed domain containing ETS transcription factor): Luciferase reporter assay, Western blot; PMID 18922924
- HTR3E (5-hydroxytryptamine receptor 3E): Luciferase reporter assay (site GGTCTCCCCCCTTTCCTGAGTA); PMID 18614545

Weak evidence from HITS-CLIP, PMID 19536157 (4):
UGT2B4, THBS2, SIRPB2, THOC5

Weak evidence from HITS-CLIP, PMID 22927820 (1):
- EIF2AK2 (eukaryotic translation initiation factor 2 alpha kinase 2)

Weak evidence from HITS-CLIP, PMID 23313552 (18):
- C5AR2 (complement C5a receptor 2)
- CACNG8 (calcium voltage-gated channel auxiliary subunit gamma 8)
- CRIPT (CXXC repeat containing interactor of PDZ3 domain)
- CXorf38 (chromosome X open reading frame 38)
- CYCS (cytochrome c, somatic)
- GEMIN4 (gem nuclear organelle associated protein 4)
- GNS (glucosamine (N-acetyl)-6-sulfatase)
- PER2 (period circadian regulator 2)
- PNO1 (partner of NOB1 homolog)
- POPDC1 (popeye domain cAMP effector 1)
- RESF1 (retroelement silencing factor 1)
- SCNM1 (sodium channel modifier 1)
- SHOC2 (SHOC2 leucine rich repeat scaffold protein)
- SLC27A1 (solute carrier family 27 member 1)
- SLX4IP (SLX4 interacting protein)
- SOAT1 (sterol O-acyltransferase 1)
- TMED4 (transmembrane p24 trafficking protein 4)
- ZBTB8B (zinc finger and BTB domain containing 8B)

Weak evidence from HITS-CLIP, PMID 23706177 (2):
RFC2, ZNF584

Weak evidence from HITS-CLIP, PMID 23824327 (35):
ABHD17B, CBFA2T2, CENPN, CLPB, CRK, CRKL, DCTN6, ELP2, GPR75, LIPC, MIDEAS, MPV17L, MRPS16, MUC20, NRXN3, OGFRL1, PDPN, POU2F2, PPEF2, RAET1E, RRM2, SERBP1, SLC24A4, TIAL1, UGGT1,
WSB1, ZBTB7C, ZNF451, ZNF581, ZNF583, ZNF585B, ZNF724, ZNF770, ZNF783, ZNF891

Weak evidence from HITS-CLIP, PMID 27418678 (2):
- KCNJ5 (potassium inwardly rectifying channel subfamily J member 5)
- TMEM120B (transmembrane protein 120B)

Weak evidence from PAR-CLIP, PMID 20371350 (3):
- ANP32E (acidic nuclear phosphoprotein 32 family member E)
- BKGD (beta-keto-L-gulonate decarboxylase)
- NAT10 (N-acetyltransferase 10)

Weak evidence from PAR-CLIP, PMID 21572407 (8):
- TENT4A (terminal nucleotidyltransferase 4A)
- ARIH1 (ariadne RBR E3 ubiquitin protein ligase 1)
- SLC2A5 (solute carrier family 2 member 5)
- IBA57 (iron-sulfur cluster assembly factor IBA57)
- ZNF410 (zinc finger protein 410)
- SPIRE1 (spire type actin nucleation factor 1)
- BICD2 (BICD cargo adaptor 2)
- SELENOH (selenoprotein H)

Weak evidence from PAR-CLIP, PMID 22012620 (2):
BRIX1, AOPEP

Weak evidence from PAR-CLIP, PMID 23446348 (4):
- CALM3 (calmodulin 3)
- FKBP5 (FKBP prolyl isomerase 5)
- MYLIP (myosin regulatory light chain interacting protein)
- PHAX (phosphorylated adaptor for RNA export)

Weak evidence from PAR-CLIP, PMID 23592263 (25):
MAT2A, CTDNEP1, CTPS2, UGCG, LIX1L, ZNF3, CDH6, PPP2R5E, HSP90B1, CSRNP2, KLHL12, TMEM214, SRGAP1, CDC25A, HERPUD1, ZNF85, PER1, TMBIM4, DDX11, GON7, MTMR10, SNAP23, MIDN, VHL, FAM217B

Weak evidence from PAR-CLIP, PMID 24398324 (1):
SMAD7

Weak evidence from PAR-CLIP, PMID 26701625 (13):
- DR1 (down-regulator of transcription 1)
- CLEC17A (C-type lectin domain containing 17A)
- SRF (serum response factor)
- MSX1 (msh homeobox 1)
- NCOR2 (nuclear receptor corepressor 2)
- HOOK3 (hook microtubule tethering protein 3)
- PRR14L (proline rich 14 like)
- PLCD3 (phospholipase C delta 3)
- IER2 (immediate early response 2)
- LINC01556 (long independently transcribed non-coding RNA 1556)
- DUSP4 (dual specificity phosphatase 4)
- H2AC11 (H2A clustered histone 11)
- LIF (LIF interleukin 6 family cytokine)

Weak evidence from PAR-CLIP, PMID 27292025 (28):
- BRIP1 (BRCA1 interacting DNA helicase 1)
- CDC14B (cell division cycle 14B)
- DTWD2 (DTW motif tRNA-uridine aminocarboxypropyltransferase 2)
- DYNC1LI2 (dynein cytoplasmic 1 light intermediate chain 2)
- GGCX (gamma-glutamyl carboxylase)
- GPR37L1 (G protein-coupled receptor 37 like 1)
- IRAK2 (interleukin 1 receptor associated kinase 2)
- LPXN (leupaxin)
- MCM9 (minichromosome maintenance 9 homologous recombination repair factor)
- MISO1 (mitochondrial inner membrane subdomain organizer 1)
- MTPAP (mitochondrial poly(A) polymerase)
- NAA10 (N-alpha-acetyltransferase 10, NatA catalytic subunit)
- NUCB1 (nucleobindin 1)
- PDK1 (pyruvate dehydrogenase kinase 1)
- POFUT2 (protein O-fucosyltransferase 2)
- RASSF9 (Ras association domain family member 9)
- RMDN1 (regulator of microtubule dynamics 1)
- SETD9 (SET domain containing 9)
- SPRYD4 (SPRY domain containing 4)
- TBCCD1 (TBCC domain containing 1)
- TIMELESS (timeless circadian regulator)
- TRMT2B (tRNA methyltransferase 2B)
- ZCCHC4 (zinc finger CCHC-type containing 4)
- ZNF101 (zinc finger protein 101)
- ZNF124 (zinc finger protein 124)
- ZNF394 (zinc finger protein 394)
- ZNF440 (zinc finger protein 440)
- ZNF699 (zinc finger protein 699)

microRNA: hsa-miR-510-5p
